Personalized Diagnosis in Differentiated Thyroid Cancers by Molecular and Functional Imaging Biomarkers: Present and Future
Personalized Diagnosis in Differentiated Thyroid Cancers by Molecular and Functional Imaging Biomarkers: Present and Future. Laura Teodoriu, et al. Diagnostics (Basel). 2022 Apr;12(4):944. PMC9030409, F4

Current and future activators of NIS symporter in treating radioiodine refractory disease: MAPK (mitogen-activated protein kinase) (RAS/RAF/MEK) and Phosphoinositide 3-kinases (PI3K/protein kinase B, AKT/mechanistic target of rapamycin (mTOR)) are key signaling pathways in thyroid cancer pathogenesis. Signaling cascades can be blocked by new targeted therapies. The crosstalk between MAPK and PI3K through RAS represents a tumor escape mechanism from known multi-kinase inhibitors and selective inhibitors of BRAF. The PI3K-AKT pathway activation leads to suppression of NIS glycosylation and surface translocation. The inhibition of mTOR promotes redifferentiation of thyroid cancer cells by upregulation of NIS mRNA and protein expression through increased transcription of thyroid transcription factor 1 (TTF1). Another important positive regulator of NIS expression is Phosphatase and tensin homolog (PTEN). TSH signals through the heterotrimeric G-protein complex and through activation of cyclic adenosine monophosphate (cAMP) increase transcription of the NIS gene. Aberrant activation of the MAPK signaling pathway inhibits Phosphatidylinositol glycan anchor biosynthesis class U protein (PIGU) expression and NIS basolateral transport. Pituitary tumor-transforming gene 1 (PTTG1) and pituitary binding factor (PBF) overexpression results in decreased NIS levels in thyroid cancer. Genetic and epigenetic alterations in the RTK/BRAF/MAPK/ERK and PI3K-AKT-mTOR pathways by acquired point mutations, chromosomal rearrangement, or aberrant gene methylation underlies the diminished NIS signaling central to RAI refractoriness. First, BRAF activates TGFβ-transforming growth factor β)/Smad3 signaling, which directly impairs the ability of the thyroid-specific transcription factor paired box gene 8 (PAX8) to bind the NIS promoter in follicular cells. Second, BRAF epigenetically regulates NIS by driving histone deacetylation of the H3 and H4 lysine residues of the NIS promoter, directly preventing its transcription []. Copyright ID 1188004-1, Bioscientifica Limited.

Candidate Homo sapiens genes, from OCR of the figure and alias matching: ERBB2, MTOR, BRAF, SLC5A5, PDGFRA, NOX4, BRD4
